# FMN reductase [NAD(P)H]
KEGG ortholog K19286
Symbol: nfrA2
EC: 1.5.1.39

Reactions catalysed
  Reduced FMN + NAD+ <=> FMN + NADH + H+ (R05705)
  Reduced FMN + NADP+ <=> FMN + NADPH + H+ (R05706)

Pathways
  Riboflavin metabolism (map00740)
  Metabolic pathways (map01100)

Functional classification
  Enzymes > 1. Oxidoreductases > 1.5  Acting on the CH-NH group of donors > 1.5.1  With NAD+ or NADP+ as acceptor > 1.5.1.39  FMN reductase [NAD(P)H]

Genes in model organisms
  Bacillus subtilis subsp. subtilis 168: ycnD

Cross-references
  COG: COG0778
  GO: 0052873 0052874

References
  Morokutti A et al. Structure and function of YcnD from Bacillus subtilis, a flavin-containing oxidoreductase. Biochemistry 44:13724-33 (2005) PMID:16229462
